Hop Pathway in Cardiac Development (SMP0090879, PW091899)

Organism: Homo sapiens
Category: Metabolite Pathway / Physiological

Regulation
Homeobox protein Nkx-2.5 activates (+) [Serum response factor:Transcription factor GATA-4:Homeobox protein Nkx-2.5]
Transcription factor GATA-4 activates (+) [Serum response factor:Transcription factor GATA-4:Homeobox protein Nkx-2.5]
Serum response factor activates (+) [Serum response factor:Transcription factor GATA-4:Homeobox protein Nkx-2.5]
[Serum response factor:Transcription factor GATA-4:Homeobox protein Nkx-2.5] activates (+) [Serum response factor:Transcription factor GATA-4:Homeobox protein Nkx-2.5]
Homeodomain-only protein activates (+) [Homeodomain-only protein:Serum response factor]
Serum response factor activates (+) [Homeodomain-only protein:Serum response factor]

Proteins
Transcription factor GATA-4 (GATA4, P43694); Serum response factor (SRF, P11831); Homeodomain-only protein (HOPX, Q9BPY8); Homeobox protein Nkx-2.5 (NKX2-5, P52952)

Summary
The transcription of DNA is aided in large part by something called "homeodomain transcription factors". They are a diverse group of DNA binding factors. In fact, genes which are created with the aid of homeodomain factors tend to conglomerate and are responsible for anterior-posterior patterning. There is much to be said as well regarding the development and growth of cardiac myocytes and homedomain transcription factors. Indeed, at the early stages of the cell differentiation of cardiac myoctes a delicate balance of joint expression of several factors is needed for correct development (namely: serum response factor (SRF), and GATA4) and a homeodomain factor known as Nkx2-5! The joint expression of the aforementioned factors is the critical in the development of myocytes as well as gene expression in the cardiac region. To underline the importance of the homeodomain transcription factors, note that an error in the Nkx2-5 gene has severe consequences, which include, though are not necessarily limited to, embryonic lethality, as well as severe problems in general heart development. To put all this in context of the pathway in question, Hop actually stands for (Homeodomain Only Protein). The Hop gene plays an important role in the cardiac development we have been describing, as it too encodes a homedomain factor which plays an important role at the onset stages of cardiac development. The Hop gene is downstream of the Mkx2-5 factor we discussed earlier, and similar to it, improper activation of Hop can lead to severe cardiac development issues. In mice for example, not have the Hop gene results in alterations to the cell cycle. In particular, cardiac cells are unable to exit the cycle at the correct stage and continue grow after normal developmental stage has finished. There exists an interesting symbiosis between Hop and SRF. First, Hop regulates gene expression by either binding to SRF or by preventing SRF binding to DNA. This occurs because Hop does not have anything to bind to DNA with, and as such must have different methods to regulate gene expression. Second, when Hop blocks normal SRF binding, the results is that the activation of genes in the heart is affected and normal development does not occur. In a nutshell, what can be said about this tango action of SRF and Hop is this: during the first stages of development, what is observed is that the Hop interaction is one which results in a cessation of the differentiation processes which are induced by SRF. In the later stages, it appears that Hop reduces cell proliferation which is normally caused by SRF.

References
PMID 12297045, PMID 11038368, PMID 9584181, PMID 11983708, PMID 3203386, PMID 17670796, PMID 14574404, PMID 14516659, PMID 12573257